MNXR187830: reaction in the MetaNetX namespace

Reaction: ALGINATE + Acetic ester = Acetylated-Alginate
Not balanced or not checked.

The same reaction in each source database:
- ModelSEED rxn48137: Acetic ester + ALGINATE = Acetylated-Alginate
